Curated chemical-gene interactions, Comparative Toxicogenomics Database
Organism: Homo sapiens

Effects on cell and tissue processes:
- the compound results in decreased cell population proliferation, in Skin, Epithelial Cells, Cells, Cultured (PMID 7271315)
- the compound results in decreased inflammatory response, in Eye (PMID 24999722)

Compound: Fluocinolone Acetonide (MeSH D005446)
